Organism: Caenorhabditis elegans
Source: UbiBrowser, known E3 ligase substrates

Substrates (1):
- lin-28 (Protein lin-28): PMID 28602583

E3 family: UBOX
E3 ubiquitin ligase: ubr-1 (E3 ubiquitin-protein ligase ubr-1)
